Organism: Escherichia coli K-12 MG1655
Source: sRNATarBase 3

Activated targets (1):
- rpoS, RNA polymerase sigma factor RpoS: mRNA target, target positions -120..-99; sRNA positions 66..91

Repressed targets (1):
- flhD, DNA-binding transcriptional dual regulator FlhD: mRNA target, target positions -64..-47, -24..-7; sRNA positions 1..17

Small RNA: arcZ
Regulator gene: ncRNA
